Relations of Homo sapiens PLIN1 in Comparative Toxicogenomics Database, through Pathway Commons
This database curates links between chemicals and genes. Its gene-to-gene pairs are inferred by rule, often only because both genes are linked to the same chemical, so the cited papers may not show a direct effect.

PLIN1 has its expression controlled by EDNRA [PMID 23650128]; INS [PMID 25932594, 27003841, 28437481, 28628672, 32473317].
PLIN1 is affected by 3-isobutyl-1-methyl-7H-xanthine [PMID 27003841, 28437481, 28628672]; 4,4'-sulfonyldiphenol [PMID 27003841, 27685785]; BKM120 [PMID 36139627]; Bisphenol B [PMID 34186270]; L-ascorbic acid [PMID 25932594, 32473317]; Rosiglitazone [PMID 21515302, 25572481, 25777084, 25932594, 26865663, 30027469]; S-(1,2-dichlorovinyl)-L-cysteine [PMID 35811015]; aflatoxin B1 [PMID 27153756]; aldehyde [PMID 25014914]; aristolochic acid A [PMID 33212167]; benzo[a]pyrene [PMID 27901495]; bisphenol A [PMID 24793377]; bisphenol F [PMID 34186270]; butanal [PMID 26079696]; dexamethasone [PMID 25047013, 25932594, 27003841, 28437481, 28628672, 32473317]; disodium selenite [PMID 18175754]; fenofibrate [PMID 25572481]; glycerol 2-phosphate [PMID 25932594, 32473317]; indometacin [PMID 28628672]; malathion [PMID 37047231]; octadecanoic acid [PMID 26739624]; oleic acid [PMID 26739624]; pentanal [PMID 26079696]; perfluorooctane-1-sulfonic acid [PMID 32588087, 36864359]; perfluorooctanoic acid [PMID 32588087].
PLIN1 is affected by propanal [PMID 26079696]; sodium arsenite [PMID 23650128, 27932253, 29301061, 37956786]; sotorasib [PMID 36139627]; testosterone [PMID 33359661]; trametinib [PMID 36139627]; triphenyl phosphate [PMID 28437481, 28934090]; troglitazone [PMID 25572481, 27003841, 28437481]; valproic acid [PMID 29154799, 29501571].